PurR regulon
Streptococcus pyogenes M1 GAS, RegPrecise 3

Biological process: Purine metabolism
Effector: 5-phosphoribosyl 1-pyrophosphate
Regulator family: PurR
Regulator locus tag: SPy0268
Regulog: PurR - Streptococcaceae
Regulator type: Transcription factor
Regulation mode: repressor
Size: 11 genes in 5 operons
Method: comparative genomics reconstruction; positions are relative to the first gene's start codon

Regulated operons:
- purC-purL-purF-purM-purN. Site: AAAAACGAACCTT at -78 (score 4.7). Genes: purC (SPy0024): Phosphoribosylaminoimidazole-succinocarboxamide synthase (EC 6.3.2.6); purL (SPy0025): Phosphoribosylformylglycinamidine synthase, synthetase subunit (EC 6.3.5.3) / Phosphoribosylformylglycinamidine synthase, glutamine amidotransferase subunit (EC 6.3.5.3); purF (SPy0026): Amidophosphoribosyltransferase (EC 2.4.2.14); purM (SPy0027): Phosphoribosylformylglycinamidine cyclo-ligase (EC 6.3.3.1); purN (SPy0028): Phosphoribosylglycinamide formyltransferase (EC 2.1.2.2).
- guaC. Site: AAAACCGAACTTT at -205 (score 4.7). Genes: guaC (SPy1135): GMP reductase (EC 1.7.1.7).
- purD-purE-purK. Site: AAAAGCGAACGTT at -55 (score 4.9). Genes: purD (SPy0032): Phosphoribosylamine--glycine ligase (EC 6.3.4.13); purE (SPy0033): Phosphoribosylaminoimidazole carboxylase catalytic subunit (EC 4.1.1.21); purK (SPy0034): Phosphoribosylaminoimidazole carboxylase ATPase subunit (EC 4.1.1.21).
- fhs. Site: AAAAACGAACAAT at -93 (score 5.1). Genes: fhs (SPy1213): Formate--tetrahydrofolate ligase (EC 6.3.4.3).
- pbuO. Site: AATACCGAACAAT at -102 (score 5). Genes: pbuO (SPy1736): Guanine/hypoxanthine permease.
